Candidate Homo sapiens genes, from OCR of the figure and alias matching: ICAM1, TNF, ELOVL2, ELOVL5, ELOVL3, ELOVL1

Caption: Metabolic pathway to produce PUFA (ω3 and ω6); roles of pro- and anti-inflammatory fatty acids. From ALA and LA, ELOVL2 and 5, Δ5 and Δ6 desaturases produce LC-PUFA. From LC-PUFA, ELOVL1, 3 and 4 produce VLC-PUFA. β-oxidation can occur and lead to the production of DHA or its ω6 equivalent. ω3 PUFA are mostly anti-inflammatory, while ω6 PUFA are mostly pro-inflammatory. Modified from [].
Paper: Understanding the Impact of Polyunsaturated Fatty Acids on Age-Related Macular Degeneration: A Review. Maëlis Brito, et al. Int J Mol Sci. 2024 Apr;25(7):4099. PMC11012607, F4
Pathway figure: Understanding the Impact of Polyunsaturated Fatty Acids on Age-Related Macular Degeneration: A Review
